CPD-5169 (cpd24562) in ModelSEED biochemistry

formula C156H258N2O67P2, charge -2, mass 3294.0; SMILES CC(=O)N[C@H]1[C@H](O[C@H]2[C@H](O)[C@@H](NC(C)=O)[C@@H](OP(=O)([O-])OP(=O)([O-])OCCC(C)CC/C=C(/C)CC/C=C(/C)CC/C=C(/C)CC/C=C(/C)CC/C=C(/C)CC/C=C(/C)CC/C=C(/C)CC/C=C(/C)CC/C=C(/C)CC/C=C(/C)CC/C=C(/C)CC/C=C(/C)CC/C=C(\C)CC/C=C(\C)CCC=C(C)C)O[C@@H]2CO)O[C@H](CO)[C@@H](O[C@@H]2O[C@H](CO[C@H]3O[C@H](CO[C@H]4O[C@H](CO)[C@@H](O)[C@H](O)[C@@H]4O[C@H]4O[C@H](CO)[C@@H](O)[C@H](O)[C@@H]4O)[C@@H](O)[C@H](O[C@H]4O[C@H](CO)[C@@H](O)[C@H](O)[C@@H]4O[C@H]4O[C@H](CO)[C@@H](O)[C@H](O)[C@@H]4O)[C@@H]3O)[C@@H](O)[C@H](O[C@H]3O[C@H](CO)[C@@H](O)[C@H](O)[C@@H]3O[C@H]3O[C@H](CO)[C@@H](O)[C@H](O)[C@@H]3O[C@H]3O[C@H](CO)[C@@H](O)[C@H](O[C@H]4O[C@H](CO)[C@@H](O)[C@H](O)[C@H]4O)[C@@H]3O)[C@@H]2O)[C@@H]1O; InChIKey MLMXJWWXMCLAMG-CLGPPHSGSA-L

Synonyms: a glucosyl-(mannosyl)9-(N-acetylglucosaminyl)2-diphosphodolichol; an {alpha-D-glucosyl-(1->3)-alpha-D-mannosyl-(1->2)-alpha-D-mannosyl-(1->2)-alpha-D-mannosyl-(1->3)-[alpha-D-mannosyl-(1->2)-alpha-D-mannosyl-(1->3)-[alpha-D-mannosyl-(1->2)-alpha-D-mannosyl-(1,6)]-alpha-D-mannosyl-(1,6)]-beta-D-mannosyl-(1->4)-N-acetyl-beta-D-glucosaminyl-(1->4)-N-acetyl-D-glucosaminyl}diphosphodolichol; {alpha-D-glucosyl-(1->3)-alpha-D-mannosyl-(1->2)-alpha-D-mannosyl-(1->2)-alpha-D-mannosyl-(1->3)-[alpha-D-mannosyl-(1->2)-alpha-D-mannosyl-(1->3)-[alpha-D-mannosyl-(1->2)-alpha-D-mannosyl-(1,6)]-alpha-D-mannosyl-(1,6)]-beta-D-mannosyl-(1->4)-N-acetyl-beta-D-glucosaminyl-(1->4)-N-acetyl-D-glucosaminyl}diphosphodolichol

MetaCyc CPD-5169

Formed in:
- CPD-166 + CPD-5168 <=> H+ + CPD-5169 + DOLICHOLP (rxn24095, EC 2.4.1.267)
Consumed in:
- CPD-166 + CPD-5169 <=> H+ + CPD-5170 + DOLICHOLP (rxn24097, EC 2.4.1.265)